EC 1.1.1.102: 3-dehydrosphinganine reductase

Other names: 3-ketosphinganine reductase; 3-oxosphinganine:NADPH oxidoreductase; 3-oxosphinganine reductase; D-3-dehydrosphinganine reductase; D-3-oxosphinganine:B-NADPH oxidoreductase; D-3-oxosphinganine reductase; DSR; KTS reductase
Class: Oxidoreductases (EC 1.-.-.-) > Acting on the CH-OH group of donors (EC 1.1.-.-) > With NAD(+) or NADP(+) as acceptor (EC 1.1.1.-)
Reaction catalysed:
- sphinganine + NADP(+) = 3-oxosphinganine + NADPH + H(+)
Rhea reactions: sphinganine + NADP(+) = 3-oxosphinganine + NADPH + H(+) (RHEA:22640)
Pathways recorded on its proteins:
- Lipid metabolism; sphingolipid metabolism (21)
- Glycolipid biosynthesis; glycosylphosphatidylinositol-anchor biosynthesis (1)

Swiss-Prot proteins (21 in 20 organisms):
- Arabidopsis thaliana (Mouse-ear cress): TSC10A (Q0WRJ2), TSC10B (F4JZN6)
- Aspergillus fumigatus (strain ATCC MYA-4609 / CBS 101355 / FGSC A1100 / Af293) (Neosartorya fumigata): ksrA (Q4WSZ0)
- Aspergillus nidulans (strain FGSC A4 / ATCC 38163 / CBS 112.46 / NRRL 194 / M139) (Emericella nidulans): tsc10 (Q5BE65)
- Bacteroides thetaiotaomicron (strain ATCC 29148 / DSM 2079 / JCM 5827 / CCUG 10774 / NCTC 10582 / VPI-5482 / E50): kdsr (Q8A945)
- Bos taurus (Bovine): KDSR (Q2KIJ5)
- Candida albicans (strain SC5314 / ATCC MYA-2876) (Yeast): KSR1 (Q59RQ2)
- Candida glabrata (strain ATCC 2001 / BCRC 20586 / JCM 3761 / NBRC 0622 / NRRL Y-65 / CBS 138) (Yeast) (Nakaseomyces glabratus): TSC10 (Q6FQ42)
- Cryptococcus deneoformans (strain B-3501A) (Cryptococcus neoformans var. neoformans serotype D): TSC10 (P0CR37)
- Cryptococcus deneoformans (strain JEC21 / ATCC MYA-565) (Cryptococcus neoformans var. neoformans serotype D): TSC10 (P0CR36)
- Danio rerio (Zebrafish) (Brachydanio rerio): kdsr (F1QWW8)
- Debaryomyces hansenii (strain ATCC 36239 / CBS 767 / BCRC 21394 / JCM 1990 / NBRC 0083 / IGC 2968) (Yeast) (Torulaspora hansenii): TSC10 (Q6BQK1)
- Dictyostelium discoideum (Social amoeba): ksrA-1 (Q556J2)
- Eremothecium gossypii (strain ATCC 10895 / CBS 109.51 / FGSC 9923 / NRRL Y-1056) (Yeast) (Ashbya gossypii): TSC10 (Q758B6)
- Homo sapiens (Human): KDSR (Q06136)
- Kluyveromyces lactis (strain ATCC 8585 / CBS 2359 / DSM 70799 / NBRC 1267 / NRRL Y-1140 / WM37) (Yeast) (Candida sphaerica): TSC10 (Q6CLN0)
- Mus musculus (Mouse): Kdsr (Q6GV12)
- Neurospora crassa (strain ATCC 24698 / 74-OR23-1A / CBS 708.71 / DSM 1257 / FGSC 987): gsl-3 (Q7RZR2)
- Saccharomyces cerevisiae (strain ATCC 204508 / S288c) (Baker's yeast): TSC10 (P38342)
- Schizosaccharomyces pombe (strain 972 / ATCC 24843) (Fission yeast): SPCC1450.15 (Q9Y7P2)
- Yarrowia lipolytica (strain CLIB 122 / E 150) (Yeast) (Candida lipolytica): TSC10 (Q6CE86)
